Aklavinone (cpd09176) in ModelSEED biochemistry

formula C22H20O8, charge 0, mass 412.0; SMILES CC[C@@]1(O)C[C@H](O)c2c(cc3c(c2O)C(=O)c2c(O)cccc2C3=O)[C@H]1C(=O)OC; InChIKey RACGRCLGVYXIAO-YOKWENHESA-N

Synonyms: Aclavinone; Aklavinon; methyl (1R,2R,4S)-2-ethyl-2,4,5,7-tetrahydroxy-6,11-dioxo-1,2,3,4,6,11-hexahydrotetracene-1-carboxylate

KEGG C12424; MetaCyc CPD-15720; ChEBI 31181

Formed in:
- NADPH + H+ + Aklaviketone <=> NADP + Aklavinone (rxn39749, EC 1.1.1.362)
Consumed in:
- Aklavinone => 2 H+ + Aklaviketone (rxn04514, EC 1.1.1.-)
- Aklavinone => epsilon-Rhodomycinone (rxn04515, EC 1.14.13.-)
- Aklavinone + dTDP-L-rhodosamine <=> H+ + dTDP + Aclacinomycin T (rxn16172, EC 2.4.1.-, 2.4.1.326)
- NADPH + O2 + H+ + Aklavinone => H2O + NADP + epsilon-Rhodomycinone (rxn39750, EC 1.14.13.180)